TWEAK-Fn14 signaling system
The TWEAK-Fn14 System: Breaking the Silence of Cytokine-Induced Skeletal Muscle Wasting. S Bhatnagar, et al. Curr Mol Med. 2012 Jan;12(1):3-13. PMC3257753, F1

The TWEAK-Fn14 signaling system. Binding of TWEAK to Fn14 receptors leads to the recruitment of cIAP1, TRAF-2, 5, and/or 6 proteins leading to downstream activation of transforming growth factor β-activated kinase 1 (TAK1), NF-κB inducing kinase (NIK), and various mitogen-activated protein kinase kinases (MKK). Activation of TAK1 stimulates IκB kinase β (IKKβ) leading to the activation of canonical NF-κB. NIK phosphorylates and activates IKKα leading to downstream activation of NF-κB through alternative pathway. Various MKKs activate c-Jun N-terminal kinase 1 (JNK1) and p38 MAPK, which in turn activate transcription factor activator protein-1 (AP-1). Increased activation of NF-κB and AP-1 leads to the expression of specific genes resulting in TWEAK-mediated responses.

Possible Homo sapiens genes, matched automatically to the figure's text: TRAF2, TRAF5, TRAF6, MKKS
Possible Mus musculus genes, matched automatically to the figure's text: Traf2, Traf5, Traf6, Mkks
